MNXR165257: reaction in the MetaNetX namespace

Reaction: GDP (MNXM1103285) + H(+) (MNXM1) + alpha-L-Fuc-(1->3)-alpha-D-Glc-PP-Und (MNXM819620) = alpha-D-Glc-PP-Und (MNXM13279) + GDP-beta-L-fucose (MNXM1364176)
Mass and charge balanced.
Compounds:
- GDP (MNXM1103285; chebi:58189), C10H12N5O11P2, charge -3, SMILES NC1=NC2=C(N=CN2[C@@H]2O[C@H](COP(=O)([O-])OP(=O)([O-])[O-])[C@@H](O)[C@H]2O)C(=O)N1
- H(+) (MNXM1; mnx:PROTON), H, charge 1, SMILES [H+]
- alpha-L-Fuc-(1->3)-alpha-D-Glc-PP-Und (MNXM819620; metacycM:CPD0-2660), C67H110O16P2, charge -2, SMILES C/C=C(/C)CC/C=C(/C)CC/C=C(/C)CC/C=C(/C)CC/C=C(/C)CC/C=C(/C)CC/C=C(/C)CC/C=C(/C)CC/C=C(\C)CC/C=C(\C)CC/C=C(\C)COP(=O)([O-])OP(=O)([O-])O[C@H]1O[C@H](CO)[C@@H](O)[C@H](O[C@@H]2O[C@@H](C)[C@@H](O)[C@@H](O)[C@@H]2O)[C@H]1O
- alpha-D-Glc-PP-Und (MNXM13279; metacycM:CPD-12773), C61H100O12P2, charge -2, SMILES C/C=C(/C)CC/C=C(/C)CC/C=C(/C)CC/C=C(/C)CC/C=C(/C)CC/C=C(/C)CC/C=C(/C)CC/C=C(/C)CC/C=C(\C)CC/C=C(\C)CC/C=C(\C)COP(=O)([O-])OP(=O)([O-])O[C@H]1O[C@H](CO)[C@@H](O)[C@H](O)[C@H]1O
- GDP-beta-L-fucose (MNXM1364176; chebi:57273), C16H23N5O15P2, charge -2, SMILES C[C@@H]1O[C@H](OP(=O)([O-])OP(=O)([O-])OC[C@H]2O[C@@H](N3C=NC4=C3N=C(N)NC4=O)[C@H](O)[C@@H]2O)[C@@H](O)[C@H](O)[C@@H]1O
EC numbers: 2.4.1

The same reaction in each source database:
- MetaCyc RXN0-7341: alpha-D-Glc-PP-Und + GDP-beta-L-fucose => alpha-L-Fuc-(1->3)-alpha-D-Glc-PP-Und + GDP + H+
